Curated chemical-gene interactions, Comparative Toxicogenomics Database
Organism: Homo sapiens

The compound results in decreased activity of protein:
- KCNH2 (PMID 28551711)

Compound: febantel (MeSH C017309)
